Pathway figure: Display of wild-type and disease pathway diagrams
Paper: Annotating Cancer Variants and Anti-Cancer Therapeutics in Reactome. Marija Milacic, et al. Cancers (Basel). 2012 Dec;4(4):1180-1211. PMC3712731, F4
Candidate Homo sapiens genes, from OCR of the figure and alias matching: EGF, EGFR, LRIG1, CDC37, PLCG1

Caption: Display of wild-type and disease pathway diagrams. (a) A cancer disease attribute, assigned to events involved in cancer, instructs the browser to hide disease events when a user selects to view a wild-type pathway. (b) When a user selects to view a disease pathway, disease events appear in the wild type diagram, while all normal events are shaded. All disease events and physical entities with disease tags are outlined in red for easier visualization.
